MNXR169929: (2E,6E)-farnesyl-diphosphate diphosphate-lyase [cyclizing, (+)-eremophilene-forming]

Reaction: diphosphate + (+)-eremophilene = (2E,6E)-farnesyl diphosphate
Mass and charge balanced.
Compounds:
- diphosphate (MNXM11; chebi:33019), HO7P2, charge -3, SMILES [H]OP(=O)([O-])OP(=O)([O-])[O-]
- (+)-eremophilene (MNXM745315; chebi:137562), C15H24, charge 0, SMILES C=C(C)[C@H]1CCC2=CCC[C@@H](C)[C@]2(C)C1
- (2E,6E)-farnesyl diphosphate (MNXM1363833; chebi:175763), C15H25O7P2, charge -3, SMILES CC(C)=CCC/C(C)=C/CC/C(C)=C/COP(=O)([O-])OP(=O)([O-])[O-]
EC numbers: 4.2.3.164 ((+)-eremophilene synthase); 4.2.3.ek

The same reaction in each source database:
- KEGG R11829 ((2E,6E)-farnesyl-diphosphate diphosphate-lyase [cyclizing, (+)-eremophilene-forming]): trans,trans-Farnesyl diphosphate <=> (+)-Eremophilene + Diphosphate
- MetaCyc RXN-18791: (2E,6E)-farnesyl diphosphate => (+)-eremophilene + diphosphate
- Rhea 52804: (2E,6E)-farnesyl diphosphate = (+)-eremophilene + diphosphate
- ModelSEED rxn45903: Farnesyldiphosphate = PPi + H+ + (+)-eremophilene
